Streptozocin (part 1 of 25)
Rattus norvegicus, Comparative Toxicogenomics Database, MeSH D013311

Streptozocin results in increased expression of protein:
- Actn4, Aifm1, Akr1a1, Aldob, Apoa1, Atp5mf, Atp5po, Cisd1, Clu, Col6a1, Col6a2, Col6a3, Cyc1, Dao, Dlst, Ephx1, G6pc1, Got2, Gpx1, Gpx3, Gsta2, Gstt3, Hspg2, Ldhb, Ndrg1, Ndufab1, Ndufs2, Ndufs4, Ndufv2, NIPSNAP, Nnt, Ogdh, Pc, Pck1, Pyroxd2, Sdha, Sdhb, Sfxn1, Slc25a10, Slc25a3, Slc25a5, Tinag, Uqcrc1, Vdac1, Vdac2 (PMID 19634143)
- Aldh2, Anxa3, Anxa5, Atp5f1a, Atp5f1b, Cpt2, Dlat, Dld, Echs1, Hspd1, Mdh1, Ndufa10 (PMID 21136691)
- Casp1, Fasn, Il18, Nlrp3, Nr1h3, Pycard, Srebf1, Srebf2, Txnip (PMID 23647015)
- Ddit3, Derl1, Fbxo32, Hspa5, Uba1, Uchl1, Uchl5, Vcp (PMID 30980806)
- Bcl2, Bcl2l1, Casp6, Casp7, Tp53, Xiap (PMID 15976052)
- Agt, Angpt1, Angpt2, Kdr, Tek (PMID 15643138)
- Bak1, Casp8, Fadd, Fas, Faslg (PMID 28856781)
- Il1b, Itgal, Itgam, Itgb2, Vcam1 (PMID 16129698)
- Gna11, Gnaq, Plcb1, Plcb2 (PMID 20691780)
- Adgre1, Ephx2, Il17a (PMID 23611540)
- Atf2, Jun, Map3k5 (PMID 26499206)
- Plau, Plaur, Serpine1 (PMID 15322501)
- Prkca, Prkcd, Prkce (PMID 12198386)
- Rhoa, Rock1, Rock2 (PMID 31062909)
- Ace, Spp1 (PMID 16979161)
- Acta2, Mmp1 (PMID 35993117)
- Adam17, Rhbdf2 (PMID 35305976)
- Adrb2, Adrb3 (PMID 18703049)
- Atg5, Pten (PMID 38706688)
- Axl, Gas6 (PMID 12644472)
- Bmp7, Smad6 (PMID 17437042)
- Col3a1, Mmp2 (PMID 29682576)
- Cycs, Ppid (PMID 34455488)
- Cyp2e1, Gsta4 (PMID 14693714)
- Des, Serpinh1 (PMID 12197670)
- Epor, Stat3 (PMID 19958114)
- Ercc1, Ercc4 (PMID 22228707)
- Fn1, Vim (PMID 12140129)
- Gpt, Retn (PMID 26071184)
- Gria4, Grin1 (PMID 23267840)
- Irak1, Traf6 (PMID 36504472)
- Mapk1, Thbs1 (PMID 17063547)
- Mmp9, Ppara (PMID 28648635)
- Mmrn1, Pparg (PMID 21450970)
- Ptgs1, Ptgs2 (PMID 12888618)
- Abcb4 (PMID 12055592)
- Adipor1 (PMID 29274332)
- Adra1a (PMID 19133277)
- Ager (PMID 22476978)
- Agtr2 (PMID 15587404)
- Alb (PMID 12845431)
- Aqp9 (PMID 22114114)
- Atp6ap2 (PMID 18192338)
- B2m (PMID 33639173)
- Bad (PMID 19682444)
- Bax (PMID 18758938)
- Casp3 (PMID 12502508)
- Casp9 (PMID 19951573)
- Cat (PMID 16780994)
- Cav1 (PMID 18266981)
- Ccl2 (PMID 17624267)
- Ccn2 (PMID 17270171)
- Cd68 (PMID 29291386)
- Cdkn1a (PMID 25301743)
- Chrm2 (PMID 18715473)
- Chuk (PMID 16177186)
- Cst3 (PMID 33387473)
- Ctsk (PMID 25617479)
- Cybb (PMID 19957251)
- Cyp11b2 (PMID 16043663)
- Cyp1a2 (PMID 17442507)
- Cyp8b1 (PMID 10393316)
- Dnm1l (PMID 31029786)
- Edn1 (PMID 19000375)
- Eno1 (PMID 24924950)
- Foxo3 (PMID 23792339)
- Gfap (PMID 24333387)
- Gnmt (PMID 16835399)
- Grm5 (PMID 19840219)
- Gsdmd (PMID 37081038)
- Havcr1 (PMID 37224990)
- Hmox1 (PMID 19019021)
- Icam1 (PMID 10485912)
- Igf1 (PMID 9868179)
- Igf2r (PMID 36462176)
- Il10 (PMID 38084638)
- Il6 (PMID 18999900)
- Ins1 (PMID 29233026)
- Jak2 (PMID 36650709)
- Keap1 (PMID 32662907)
- Map1lc3b (PMID 32233808)
- Myh7 (PMID 15362513)
- Ncf1 (PMID 14871415)
- Nfe2l2 (PMID 20399799)
- Nfkbia (PMID 15284299)
- Nos2 (PMID 15821039)
- Nos3 (PMID 12377873)
- Nppa (PMID 16409969)
- Pck2 (PMID 36627075)
- Pde5a (PMID 26006044)
- Raf1 (PMID 18569938)
- Rela (PMID 19123331)
- S100b (PMID 19494442)
- Sim2 (PMID 23333261)
- Slc2a2 (PMID 31009641)
- Slc31a2 (PMID 24927960)
- Smad4 (PMID 18246672)
- Sod1 (PMID 23786522)
- Sphk1 (PMID 21998146)
- Tgfb1 (PMID 11798641)
- Tgfbr1 (PMID 11798618)
- Timp2 (PMID 16732983)
- Tlr4 (PMID 29409856)
- Tnf (PMID 15309289)
- Tnf (PMID 35442559)
- Usp15 (PMID 35478295)
- Usp27x (PMID 34414639)
- Vegfa (PMID 14718351)

Streptozocin results in increased expression of mRNA:
- Acbd6, Acsm2, Adh1c, Afmid, Akr7a3, Aldh1a1, Cry1, Cyp1a1, Cyp2b1, Cyp2j4, Edem1, Ehhadh, Fmo2, Gcnt2, Gda, Glyatl2, Gsta5, Hmgcr, Lpin2, Map2k6, Mecr, Mknk2, Nampt, Nat8, Nat8f3, Neu2, Nmrk1, Pdxp, Pfkfb1, Por, Usp2, Wee1 (PMID 25905778)
- Ankrd1, Apoe, Aqp7, C1qb, C4b, Cited2, Cpt1a, Csrp3, Ctss, Decr1, Eif4ebp1, Fcgr2a, Gsta3, Gstm2, Gstm5, Hmgcs2, Impa2, Lgals3, Lipe, Lyz2, Mt1a, Myh3, Nfkbia, Rpl18a, Rps3, Rrad, Slc27a1, Sncg, Spp1, St3gal5, Thbs4 (PMID 16684804)
- Casp1, Fasn, Nlrp3, Nr1h3, Pycard, Srebf1, Srebf2, Txnip (PMID 23647015)
- Agt, Angpt1, Angpt2, Kdr, Tek (PMID 15643138)
- Akt1, Dnmt3b, Egfr, Hsp90aa1 (PMID 37081038)
- Agrp, Npy, Pparg (PMID 20219977)
- Col4a1, Fn1, Tgfbr1 (PMID 11798618)
- Ep300, Ercc1, Ercc4 (PMID 22228707)
- Epo, Epor, Stat3 (PMID 19958114)
- Plau, Plaur, Serpine1 (PMID 15322501)
- S1pr2, S1pr4, S1pr5 (PMID 22406263)
- Abcc2, Cyp2e1 (PMID 11752103)
- Adam17, Rhbdf2 (PMID 35305976)
- Ager, Col4a3 (PMID 31009641)
- Bhmt, Gnmt (PMID 16835399)
- Casp8, Grin1 (PMID 23267840)
- Casp9, Hif1a (PMID 26614261)
- Cyp7a1, Cyp8b1 (PMID 10393316)
- Dgat2, Scd (PMID 33817209)
- Faslg, Ptgs2 (PMID 21791967)
- G6pc1, Pck1 (PMID 12446591)
- Gfap, Itgam (PMID 24333387)
- Il1b, Il6 (PMID 17167242)
- Keap1, Mmp2 (PMID 32662907)
- Mapk1, Mapk3 (PMID 12642375)
- Mir192, Mir21 (PMID 37352119)
- Myd88, Tlr4 (PMID 34477272)
- Ncf1, Nfe2l2 (PMID 20399799)
- Ngf, Tac1 (PMID 9748608)
- Nox4, Vcam1 (PMID 16979161)
- Abcb4 (PMID 12055592)
- Acaca (PMID 28822685)
- Ace (PMID 15793251)
- Acmsd (PMID 12042425)
- Adra1a (PMID 19133277)
- Adra1b (PMID 19298542)
- Agtr2 (PMID 15587404)
- Atp6ap2 (PMID 18192338)
- Bax (PMID 19931367)
- Casp3 (PMID 20654064)
- Ccl2 (PMID 15284299)
- Ccn2 (PMID 10026205)
- Cdkn1a (PMID 27652271)
- Cfd (PMID 3299706)
- Chrm2 (PMID 18715473)
- Ctsk (PMID 25617479)
- CXCL8 (PMID 33639173)
- Cyba (PMID 12967931)
- Cycs (PMID 35414346)
- Cyp11b2 (PMID 16043663)
- Dpp4 (PMID 18931022)
- Ece1 (PMID 19000375)
- Edn1 (PMID 12458661)
- FGF (PMID 7637645)
- Flt1 (PMID 20821229)
- Foxo3 (PMID 26071184)
- Grem1 (PMID 10744662)
- Gsk3b (PMID 27038876)
- Hmox1 (PMID 21457706)
- Icam1 (PMID 17589825)
- Il18 (PMID 29291386)
- Ins1 (PMID 18998217)
- Insr (PMID 9243097)
- Jak2 (PMID 36650709)
- Mapk9 (PMID 19190261)
- Mir146a (PMID 36504472)
- Mir32 (PMID 32959695)
- Mir375 (PMID 27521901)
- Mmp13 (PMID 21450970)
- Mmp9 (PMID 19236438)
- Myh7 (PMID 15362513)
- Nos2 (PMID 18528636)
- Nos3 (PMID 16139267)
- Nppa (PMID 16980342)
- Nppb (PMID 10828832)
- Pah (PMID 11055810)
- PDE5 (PMID 28299329)
- Pde5a (PMID 26006044)
- Pten (PMID 32805344)
- Rela (PMID 17900838)
- Rock1 (PMID 22429817)
- Slc2a1 (PMID 16409969)
- Slc31a2 (PMID 24927960)
- Smad4 (PMID 16973718)
- Sord (PMID 8761460)
- Sphk1 (PMID 21998146)
- Tfrc (PMID 22170771)
- Tgfb1 (PMID 11798641)
- Thbs1 (PMID 17063547)
- Timp1 (PMID 18246672)
- Timp2 (PMID 16732983)
- Tnf (PMID 16336586)
- Tp53 (PMID 30817903)
- Txnrd1 (PMID 12398930)
- Usp15 (PMID 35478295)
- Vegfa (PMID 14718351)
- Wdr35 (PMID 20224876)
- Xdh (PMID 31400774)

Streptozocin results in decreased expression of protein:
- Acadm, Acat1, Aco2, Acy1, Agxt2, Ak4, Anpep, Anxa5, Aqp1, Calm3, Calr, Cryz, Cyp4a2, Eno1-ps1, Etfa, Etfb, Gatm, Ggt1, Gsta3, Hao2, Hbb-b1, Hspa5, Hspa9, Hspd1, Hspe1, Mdh2, Mme, Oat, Slc22a6, Slc3a1, Sod1, Ttr (PMID 19634143)
- Bcl2l1, Slc25a1, Slc25a10, Slc25a19, Slc25a20, Slc35b2 (PMID 16595661)
- Gdnf, Map2, Mbp, Ngf, Th (PMID 38049026)
- Atox1, Atp7b, Ccs, Slc31a1 (PMID 24927960)
- Calca, Nefh, Prph, Uchl1 (PMID 30583000)
- Actc1, Hsd17b10, Phb1 (PMID 21136691)
- Atp2a2, Fkbp1b, Pln (PMID 19000375)
- Fshr, Lhcgr, Nr5a1 (PMID 32153207)
- Adipoq, Adipor1 (PMID 17270171)
- Adrb1, Foxo3 (PMID 18703049)
- Akt1, Irs2 (PMID 26286522)
- Bdnf, Chat (PMID 32805344)
- Bglap, Igf1 (PMID 25617479)
- Camk2a, Dlg4 (PMID 24333387)
- Casp3, Casp9 (PMID 34455488)
- Cat, Sod3 (PMID 15821039)
- Dpp4, Nos3 (PMID 16045816)
- Epo, Epor (PMID 20821229)
- Fshb, Lhb (PMID 19931367)
- Gclc, Nqo1 (PMID 33639173)
- Glul, Slc1a3 (PMID 26677078)
- Gnai2, Gnai3 (PMID 18441196)
- Gpx4, Gpx5 (PMID 32233808)
- Ifng, Tnf (PMID 15975818)
- Igf1r, Raf1 (PMID 23562514)
- Il1b, Slc2a2 (PMID 25541178)
- Il2, Nfkbia (PMID 20053369)
- Itga3, Itgb1 (PMID 25503068)
- Mfn2, Ppargc1a (PMID 31029786)
- Nr1h2, Srebf1 (PMID 28822685)
- Slc22a1, Slc22a2 (PMID 19605544)
- Ace2 (PMID 29682576)
- Adipor2 (PMID 21912612)
- Alb (PMID 18204486)
- Aldh2 (PMID 23500772)
- Bad (PMID 15976052)
- Bcl2 (PMID 15056984)
- Cav3 (PMID 18266981)
- Cp (PMID 26748309)
- Dbn1 (PMID 23333261)
- G6pd (PMID 35478295)
- Gsr (PMID 33724628)
- Hmox1 (PMID 23453443)
- HSD3B (PMID 31696645)
- Il10 (PMID 32662907)
- Il6 (PMID 28904557)
- INS (PMID 11216864)
- Ins1 (PMID 10700396)
- Insr (PMID 19705549)
- Irs1 (PMID 26071184)
- Mmp2 (PMID 16732983)
- Myh6 (PMID 15362513)
- Ndst1 (PMID 15793251)
- Nes (PMID 19388005)
- Nfe2l2 (PMID 22790776)
- Nos1 (PMID 18528636)
- Nphs1 (PMID 17624267)
- Nphs2 (PMID 20547220)
- Pon1 (PMID 31400774)
- Ppara (PMID 23647015)
- Pparg (PMID 16980342)
- S100b (PMID 19494442)
- Sirt1 (PMID 23792339)
- Slc2a4 (PMID 11723065)
- Snx12 (PMID 32062618)
- Socs3 (PMID 21599458)
- Sod2 (PMID 18779489)
- Sox11 (PMID 32935389)
- Syp (PMID 22062134)
- Syvn1 (PMID 30980806)
- Tac1 (PMID 1374869)
- Vdr (PMID 29953732)

Streptozocin results in decreased expression of mRNA:
- Atf5, Ca3, Cldn1, Cldn2, Crebbp, Crot, Cyp1a2, Cyp2a1, CYP2C1, Cyp4a1, Dapk1, G6pc1, Galt, Gk, Gstp1, Gucy1b2, Hao2, Id2, Igtp, Insig2, Litaf, Npas2, Nr1d1, Olr59, Pde4b, Ppp1r3c, Pygl, Rbm39, Spag9, Stac3, Tsc22d1, Wsb1 (PMID 25905778)
- Akt1, Irs1, Irs2, Mtor, Pik3cb (PMID 26071184)
- Atp2a2, Fkbp1b, Pln, Ryr2 (PMID 19000375)
- Ccs, Mt1a, Mt2, Slc31a1 (PMID 24927960)
- Bcl2l1, Bdnf, Ntrk2 (PMID 35414346)
- Bglap, Runx2, Tnfrsf11b (PMID 25617479)
- Cartpt, Fasn, Pomc (PMID 20219977)
- Fads1, Ppard, Ppargc1a (PMID 25246140)
- Fshr, Lhcgr, Nr5a1 (PMID 32153207)
- Gad1, Gpx1, Slc1a3 (PMID 23267840)
- Tek, Tgfb1, Vegfc (PMID 34414639)
- Acacb, Cpt1a (PMID 33817209)
- Alas1, Ckmt2 (PMID 16684804)
- Becn1, Map1lc3b (PMID 37352119)
- Camk2a, Dlgap2 (PMID 24333387)
- Cat, Sod2 (PMID 18779489)
- Foxo1, Sirt1 (PMID 22733486)
- Gcg, Iapp (PMID 18998217)
- Gck, Gys1 (PMID 27038876)
- Il10, Timp1 (PMID 32662907)
- Insr, Pik3r1 (PMID 32805344)
- Itga3, Itgb1 (PMID 25503068)
- Mpz, Pmp22 (PMID 17187935)
- Ppara, Pparg (PMID 12967931)
- Acaca (PMID 1973097)
- Adipoq (PMID 21912612)
- Adra1d (PMID 19298542)
- Aldh2 (PMID 23500772)
- Angpt1 (PMID 19958114)
- Bcl2 (PMID 15587404)
- Bmp6 (PMID 21450970)
- Casp3 (PMID 37081038)
- G6pd (PMID 35478295)
- Gclc (PMID 33639173)
- Glul (PMID 26677078)
- Gulo (PMID 12398930)
- Hmox1 (PMID 31173751)
- Igf1 (PMID 7637645)
- Keap1 (PMID 30817903)
- Mbp (PMID 20349157)
- Mir217 (PMID 33283391)
- Mmp2 (PMID 16732983)
- Mmp3 (PMID 18246672)
- Mmp9 (PMID 33387473)
- Myh6 (PMID 15362513)
- Ndst1 (PMID 15793251)
- Nes (PMID 19388005)
- Nfe2l2 (PMID 24740756)
- Nfkbia (PMID 17900838)
- Nos1 (PMID 18528636)
- Nos3 (PMID 26006044)
- Nphs1 (PMID 17624267)
- Nphs2 (PMID 20547220)
- Nppc (PMID 10828832)
- Nqo1 (PMID 21457706)
- Pklr (PMID 20363216)
- Pon1 (PMID 31400774)
- Slc2a4 (PMID 11723065)
- Smad7 (PMID 32959695)
- Sod1 (PMID 20654064)
- Sod3 (PMID 16973718)
- Sox11 (PMID 32935389)
- Syp (PMID 22062134)
- Thrsp (PMID 2177838)
- Trh (PMID 16118471)
- Vdr (PMID 29953732)
- Vegfa (PMID 11596663)

Streptozocin results in increased activity of protein:
- Mmp2, Mmp9, Timp1, Timp2 (PMID 25246140)
- Bhmt, Gnmt, Pemt (PMID 16835399)
- Arg1, Mpo (PMID 34039237)
- Mapk1, Mapk3 (PMID 12642375)
- Rac1, Rhoa (PMID 17589825)
- Abcb11 (PMID 12055592)
- Ache (PMID 19464315)
- Acmsd (PMID 12042425)
- Ada (PMID 32864810)
- Casp3 (PMID 18758938)
- Casp8 (PMID 29606028)
- Casp9 (PMID 22940631)
- Cat (PMID 12123627)
- Fbp1 (PMID 26944432)
- G6pc1 (PMID 22960630)
- Gpt (PMID 11357483)
- Gsr (PMID 11424224)
- Ilk (PMID 25503068)
- Naglu (PMID 33639173)
- Nfkb1 (PMID 15284299)
- Nos2 (PMID 19000375)
- Pah (PMID 11055810)
- Rock1 (PMID 23376009)
- Xdh (PMID 32812462)

Streptozocin results in decreased activity of protein:
- Atp2a2, Ryr2 (PMID 16685413)
- G6pc1, Pygm (PMID 26616445)
- Acaca (PMID 1973097)
- Ache (PMID 31400774)
- Cat (PMID 11424224)
- Cbr1 (PMID 11057757)
- Dpp4 (PMID 18931022)
- F3 (PMID 32864810)
- G6pc3 (PMID 31345080)
- G6pd (PMID 19133311)
- Gpx1 (PMID 30318971)
- Gsr (PMID 17145126)
- Hk1 (PMID 22960630)
- Hmox1 (PMID 16309587)
- Mtr (PMID 16835399)
- Pfkfb2 (PMID 10700396)
- Pon1 (PMID 34039237)
- Sod1 (PMID 20053369)
- Sod2 (PMID 19951573)

Streptozocin results in increased phosphorylation of protein:
- Cfl1, Limk2 (PMID 22062134)
- Mapk1, Mapk3 (PMID 19002579)
- Smad2, Smad3 (PMID 21300041)
- Atf4 (PMID 30980806)
- Cat (PMID 24740756)
- Drd1 (PMID 16478977)
- Eif2ak3 (PMID 38049026)
- Elk1 (PMID 12642375)
- Gys1 (PMID 36627075)
- Hspb1 (PMID 34414639)
- Mapk14 (PMID 17589825)
- Mapk8 (PMID 31062909)
- Mapt (PMID 31833155)
- Nfkbia (PMID 15976052)
- Prkcb (PMID 16980342)
- Rela (PMID 20053369)
- Stat3 (PMID 20821229)

Streptozocin results in decreased phosphorylation of protein:
- Creb1, Mapk1, Mapk3 (PMID 23562514)
- Akt1 (PMID 19002579)
- Foxo1 (PMID 36627075)
- Gsk3b (PMID 25541178)
- Insr (PMID 18331706)
- Irs1 (PMID 34455488)
- Nos3 (PMID 18266981)
- Stat3 (PMID 21912612)

Streptozocin affects the localization of protein:
- Ngf, Ntf3 (PMID 12031555)
- Chat (PMID 2431858)
- Cycs (PMID 19682444)
- Nfe2l2 (PMID 21799698)
- Rasgrf1 (PMID 19002579)
- Rela (PMID 24740756)
- Slc2a4 (PMID 20363216)

Streptozocin results in increased expression of protein modified form:
- Agt (PMID 20844835)
- App (PMID 21290839)
- Casp3 (PMID 34455488)
- Ern1 (PMID 20399799)
- Foxo3 (PMID 17082237)
- Ppp1r12a (PMID 22429817)
- Rela (PMID 36462176)

Streptozocin results in increased secretion of protein:
- Got1, Gpt (PMID 30657622)
- Il6, Tnf (PMID 17854708)
- Ins1 (PMID 30582900)
- Nphs1 (PMID 23611540)
- Tgfb1 (PMID 19960420)

Streptozocin results in decreased expression of:
- Fgfr1, Kl, Pparg (PMID 24136780)
- Cdh1 (PMID 32469605)
- Il4 (PMID 25191525)
- Mir497 (PMID 35478295)

Streptozocin results in increased cleavage of protein:
- Casp12, Casp8, Parp1 (PMID 25541178)
- Atf6 (PMID 30980806)
- Casp3 (PMID 19931367)

Streptozocin affects the expression of protein:
- Bax, Bcl2 (PMID 25541178)
- Insr, Slc2a4 (PMID 17068109)
- Smad7 (PMID 17437042)

Streptozocin results in increased expression of:
- Esr1, Tgfb1 (PMID 32469605)
- Bax (PMID 25191525)
- Fn1 (PMID 14586741)
- Smad1 (PMID 25617480)

Streptozocin affects the expression of mRNA:
- Bmp7, Smad7 (PMID 17437042)
- Chrm2, Chrm3 (PMID 17989502)

Streptozocin results in decreased expression of protein modified form:
- Bad (PMID 28856781)
- Ins1 (PMID 29953732)
- Nfkbia (PMID 36462176)

Streptozocin results in decreased secretion of protein:
- Adipoq (PMID 29274332)
- Ins1 (PMID 19007766)

Streptozocin results in increased localization of protein:
- Grk2 (PMID 16478977)
- Rela (PMID 29606028)

Streptozocin affects the activity of protein:
- Gsr (PMID 24752916)
- Xdh (PMID 23647015)

Streptozocin results in increased glycation of protein:
- HBA1 (PMID 21139377)
- Sord (PMID 8761460)

Streptozocin results in decreased cleavage of protein:
- Casp3 (PMID 23453443)

Streptozocin results in decreased farnesylation of protein:
- Hras (PMID 19002579)

Streptozocin results in decreased susceptibility to protein:
- Ins1 (PMID 6337899)

Streptozocin results in increased susceptibility to protein modified form:
- Kng1 (PMID 20832942)

Streptozocin results in increased lipidation of protein:
- Map1lc3b (PMID 38706688)

Streptozocin results in increased degradation of protein:
- Nfkbia (PMID 16177186)

Streptozocin results in decreased secretion of protein modified form:
- Tac1 (PMID 20832942)

Streptozocin results in decreased methylation of promoter:
- Tgfb1 (PMID 32469605)

Streptozocin results in increased activity of protein modified form:
- Xdh (PMID 31400774)

Interactions in context:
- [[Dietary Fats co-treated with Carbamazepine] affects the susceptibility to Streptozocin] which results in decreased expression of ABCA1 mRNA (PMID 35786680)
- [Dietary Fats co-treated with Streptozocin co-treated with Carbamazepine] results in decreased expression of ABCA1 mRNA (PMID 35786680)
- [[Streptozocin co-treated with Carbamazepine] affects the susceptibility to Dietary Fats] which results in decreased expression of ABCA1 mRNA (PMID 35786680)
- [Resveratrol co-treated with Streptozocin] results in increased expression of ABCC3 mRNA (PMID 25905778)
- Fructose inhibits the reaction [Streptozocin results in decreased activity of ACACA protein] (PMID 1973097)
- Fructose inhibits the reaction [Streptozocin results in decreased expression of ACACA mRNA] (PMID 1973097)
- nuciferine inhibits the reaction [Streptozocin results in increased expression of ACACA mRNA] (PMID 33817209)
- Triiodothyronine inhibits the reaction [Streptozocin results in decreased activity of ACACA protein] (PMID 1973097)
- Triiodothyronine inhibits the reaction [Streptozocin results in decreased expression of ACACA mRNA] (PMID 1973097)
- nuciferine inhibits the reaction [Streptozocin results in decreased expression of ACACB mRNA] (PMID 33817209)
- Trientine inhibits the reaction [Streptozocin results in decreased expression of ACADM protein] (PMID 19634143)
- Trientine inhibits the reaction [Streptozocin results in decreased expression of ACAT1 protein] (PMID 19634143)
- Bezafibrate inhibits the reaction [Streptozocin results in increased expression of ACE mRNA] (PMID 16979161)
- Bezafibrate inhibits the reaction [Streptozocin results in increased expression of ACE protein] (PMID 16979161)
- Enalapril inhibits the reaction [Streptozocin results in increased expression of ACE mRNA] (PMID 23733546)
- Enalapril inhibits the reaction [Streptozocin results in increased expression of ACE protein] (PMID 23733546)
- [INS1 protein co-treated with Pravastatin] inhibits the reaction [Streptozocin results in increased expression of ACE protein] (PMID 29682576)
- Pioglitazone inhibits the reaction [Streptozocin results in increased expression of ACE mRNA] (PMID 16979161)
- Pioglitazone inhibits the reaction [Streptozocin results in increased expression of ACE protein] (PMID 16979161)
- Resveratrol inhibits the reaction [Streptozocin results in increased expression of ACE mRNA] (PMID 22191573)
- Valsartan inhibits the reaction [Streptozocin results in increased expression of ACE mRNA] (PMID 23733546)
- Valsartan inhibits the reaction [Streptozocin results in increased expression of ACE protein] (PMID 23733546)
- ACE2 inhibits the reaction [Streptozocin results in increased expression of AGT protein modified form] (PMID 20844835)
- ACE2 inhibits the reaction [Streptozocin results in increased expression of TGFB1 protein] (PMID 20844835)
- ACE2 inhibits the reaction [Streptozocin results in increased expression of VEGFA protein] (PMID 20844835)
- [INS1 protein co-treated with Pravastatin] inhibits the reaction [Streptozocin results in decreased expression of ACE2 protein] (PMID 29682576)
- [Resveratrol co-treated with Streptozocin] results in increased expression of ACER2 mRNA (PMID 25905778)
- alpha-Tocopherol inhibits the reaction [Streptozocin results in increased activity of ACHE protein] (PMID 19464315)
- Canagliflozin inhibits the reaction [[Streptozocin co-treated with Dietary Fats] results in increased activity of ACHE protein] (PMID 27566243)
- Chlorpyrifos inhibits the reaction [Streptozocin results in decreased activity of ACHE protein] (PMID 31400774)
- Donepezil inhibits the reaction [Streptozocin results in increased activity of ACHE protein] (PMID 19705549)
- [Fructose co-treated with Streptozocin] results in increased expression of ACHE protein (PMID 33823243)
- geraniol inhibits the reaction [Streptozocin results in increased activity of ACHE protein] (PMID 24752916)
- Melatonin inhibits the reaction [Streptozocin results in increased activity of ACHE protein] (PMID 19705549)
- Metformin inhibits the reaction [[Fructose co-treated with Streptozocin] results in increased expression of ACHE protein] (PMID 33823243)
- Phycocyanin inhibits the reaction [Streptozocin results in increased activity of ACHE protein] (PMID 32805344)
- [Propolis co-treated with Chlorpyrifos co-treated with Streptozocin] results in decreased activity of ACHE protein (PMID 31400774)
- [Propolis co-treated with Streptozocin] inhibits the reaction [Chlorpyrifos results in decreased activity of ACHE protein] (PMID 31400774)
- Propolis inhibits the reaction [[Streptozocin co-treated with Chlorpyrifos] results in decreased activity of ACHE protein] (PMID 31400774)
- Propolis inhibits the reaction [Streptozocin results in decreased activity of ACHE protein] (PMID 31400774)
- pyrazolanthrone inhibits the reaction [Streptozocin results in increased activity of ACHE protein] (PMID 20600246)
- Rivastigmine inhibits the reaction [Streptozocin results in increased activity of ACHE protein] (PMID 32805344)
- [Streptozocin co-treated with Chlorpyrifos] results in decreased activity of ACHE protein (PMID 31400774)
- [Streptozocin co-treated with Dietary Fats] results in increased activity of ACHE protein (PMID 27566243)
- Streptozocin inhibits the reaction [Chlorpyrifos results in decreased activity of ACHE protein] (PMID 31400774)
- Streptozocin promotes the reaction [[Propolis co-treated with Chlorpyrifos] results in decreased activity of ACHE protein] (PMID 31400774)
- Tocotrienols inhibits the reaction [Streptozocin results in increased activity of ACHE protein] (PMID 19464315)
- vanillin inhibits the reaction [[Fructose co-treated with Streptozocin] results in increased expression of ACHE protein] (PMID 33823243)
- Trientine inhibits the reaction [Streptozocin results in decreased expression of ACO2 protein] (PMID 19634143)
- [Resveratrol co-treated with Streptozocin] results in decreased expression of ACOT2 mRNA (PMID 25905778)
- [Dietary Fats co-treated with Streptozocin co-treated with Carbamazepine] results in decreased expression of ACOX1 mRNA (PMID 35786680)
- [[Streptozocin co-treated with Carbamazepine] affects the susceptibility to Dietary Fats] which results in decreased expression of ACOX1 mRNA (PMID 35786680)
- dapagliflozin inhibits the reaction [[Streptozocin co-treated with Fructose] results in increased expression of ACTA2 protein] (PMID 30551545)
- Metformin promotes the reaction [dapagliflozin inhibits the reaction [[Streptozocin co-treated with Fructose] results in increased expression of ACTA2 protein]] (PMID 30551545)
- [Streptozocin co-treated with Fructose] results in increased expression of ACTA2 protein (PMID 30551545)
- Trientine inhibits the reaction [Streptozocin results in increased expression of ACTN4 protein] (PMID 19634143)
- Trientine inhibits the reaction [Streptozocin results in decreased expression of ACY1 protein] (PMID 19634143)
- [Zinc Sulfate results in increased abundance of Zinc] inhibits the reaction [Streptozocin results in increased activity of ADA protein] (PMID 32864810)
- Diosgenin inhibits the reaction [Streptozocin results in increased expression of ADAM17 mRNA] (PMID 35305976)
- Diosgenin inhibits the reaction [Streptozocin results in increased expression of ADAM17 protein] (PMID 35305976)
- stannous mesoporphyrin inhibits the reaction [4-(4-(3-adamantan-1-ylureido)cyclohexyloxy)benzoic acid inhibits the reaction [Streptozocin results in increased expression of ADGRE1 protein]] (PMID 23611540)
- 1,3-dimethoxy-5-methyl-2-(3-methyl-6-(1-methylethenyl)-2-cyclohexen-1-yl)benzene inhibits the reaction [4-(3-3,4-p-menthadien-(1,8)-yl)olivetol inhibits the reaction [Streptozocin results in decreased secretion of ADIPOQ protein]] (PMID 29274332)
- 4-(3-3,4-p-menthadien-(1,8)-yl)olivetol inhibits the reaction [Streptozocin results in decreased secretion of ADIPOQ protein] (PMID 29274332)
- Acetylcysteine inhibits the reaction [Streptozocin results in decreased expression of ADIPOQ mRNA] (PMID 21912612)
- Acetylcysteine inhibits the reaction [Streptozocin results in decreased expression of ADIPOQ protein] (PMID 21912612)
- Allopurinol promotes the reaction [Acetylcysteine inhibits the reaction [Streptozocin results in decreased expression of ADIPOQ mRNA]] (PMID 21912612)
- Allopurinol promotes the reaction [Acetylcysteine inhibits the reaction [Streptozocin results in decreased expression of ADIPOQ protein]] (PMID 21912612)
- cobaltiprotoporphyrin inhibits the reaction [Streptozocin results in decreased expression of ADIPOQ protein] (PMID 22675305)
- [Dietary Fats co-treated with Streptozocin] results in decreased expression of ADIPOQ protein (PMID 27488359)
- geraniol promotes the reaction [Streptozocin results in decreased expression of ADIPOQ protein] (PMID 28178614)
- morin analog inhibits the reaction [[Streptozocin co-treated with Dietary Fats] results in decreased expression of ADIPOQ protein] (PMID 24854284)
- Resveratrol inhibits the reaction [[Streptozocin co-treated with Niacinamide] results in decreased expression of ADIPOQ protein] (PMID 21439372)
- [Streptozocin co-treated with Dietary Fats] results in decreased expression of ADIPOQ protein (PMID 24854284, 32495657)
- [Streptozocin co-treated with Niacinamide] results in decreased expression of ADIPOQ protein (PMID 21439372)
- Warfarin inhibits the reaction [[Dietary Fats co-treated with Streptozocin] results in decreased expression of ADIPOQ protein] (PMID 27488359)
- Zinc Compounds inhibits the reaction [[Streptozocin co-treated with Dietary Fats] results in decreased expression of ADIPOQ protein] (PMID 24854284)
- 1,3-dimethoxy-5-methyl-2-(3-methyl-6-(1-methylethenyl)-2-cyclohexen-1-yl)benzene inhibits the reaction [4-(3-3,4-p-menthadien-(1,8)-yl)olivetol inhibits the reaction [Streptozocin results in increased expression of ADIPOR1 protein]] (PMID 29274332)
- 4-(3-3,4-p-menthadien-(1,8)-yl)olivetol inhibits the reaction [Streptozocin results in increased expression of ADIPOR1 protein] (PMID 29274332)
- Resveratrol inhibits the reaction [Streptozocin results in decreased expression of ADIPOR1 protein] (PMID 24413998)
- Acetylcysteine inhibits the reaction [Streptozocin results in decreased expression of ADIPOR2 protein] (PMID 21912612)
- Allopurinol promotes the reaction [Acetylcysteine inhibits the reaction [Streptozocin results in decreased expression of ADIPOR2 protein]] (PMID 21912612)
- Metoprolol inhibits the reaction [Streptozocin results in decreased expression of ADRB1 protein] (PMID 18703049)
- Metoprolol promotes the reaction [Streptozocin results in increased expression of ADRB2 protein] (PMID 18703049)
- Metoprolol promotes the reaction [Streptozocin results in increased expression of ADRB3 protein] (PMID 18703049)
- Dimethyl Fumarate inhibits the reaction [[Streptozocin co-treated with Dietary Fats] results in increased expression of AGER protein] (PMID 36999408)
- [Glyburide co-treated with Dimethyl Fumarate] inhibits the reaction [[Streptozocin co-treated with Dietary Fats] results in increased expression of AGER protein] (PMID 36999408)
- Glyburide inhibits the reaction [[Streptozocin co-treated with Dietary Fats] results in increased expression of AGER protein] (PMID 36999408)
- Kangen-karyu inhibits the reaction [Streptozocin results in increased expression of AGER protein] (PMID 19397970)
- Metformin inhibits the reaction [[Streptozocin co-treated with Dietary Fats] results in increased expression of AGER protein] (PMID 36999408)
- procyanidin B2 inhibits the reaction [Streptozocin results in increased expression of AGER protein] (PMID 25199697)
- Sodium Selenite inhibits the reaction [Streptozocin results in increased expression of AGER protein] (PMID 22476978)
- [Streptozocin co-treated with Dietary Fats] results in increased expression of AGER protein (PMID 36999408)
- Zinc inhibits the reaction [Streptozocin results in increased expression of AGER mRNA] (PMID 31009641)
- INS protein inhibits the reaction [Streptozocin results in increased expression of AGRP mRNA] (PMID 20219977)
- AGT protein modified form inhibits the reaction [Streptozocin results in decreased abundance of Cyclic GMP] (PMID 28299329)
- AGT protein modified form inhibits the reaction [Streptozocin results in increased expression of PDE5 mRNA] (PMID 28299329)
- benazepril inhibits the reaction [Streptozocin results in increased expression of AGT protein modified form] (PMID 20844835)
- Drugs, Chinese Herbal inhibits the reaction [Streptozocin results in increased expression of AGT protein] (PMID 20547220)
- esculetin inhibits the reaction [[Streptozocin co-treated with Dietary Fats] results in increased expression of AGTR1A mRNA] (PMID 28946194)
- [Streptozocin co-treated with Dietary Fats] results in increased expression of AGTR1A mRNA (PMID 28946194)
- Drugs, Chinese Herbal inhibits the reaction [Streptozocin results in increased expression of AGTR2 mRNA] (PMID 15587404)
- Drugs, Chinese Herbal inhibits the reaction [Streptozocin results in increased expression of AGTR2 protein] (PMID 15587404)
- esculetin promotes the reaction [[Streptozocin co-treated with Dietary Fats] results in increased expression of AGTR2 mRNA] (PMID 28946194)
- [Streptozocin co-treated with Dietary Fats] results in increased expression of AGTR2 mRNA (PMID 28946194)
- Trientine inhibits the reaction [Streptozocin results in decreased expression of AGXT2 protein] (PMID 19634143)
- Trientine inhibits the reaction [Streptozocin results in increased expression of AIFM1 protein] (PMID 19634143)
- Trientine inhibits the reaction [Streptozocin results in decreased expression of AK4 protein] (PMID 19634143)
- Trientine inhibits the reaction [Streptozocin results in increased expression of AKR1A1 protein] (PMID 19634143)
- [Resveratrol co-treated with Streptozocin] results in decreased expression of AKR1C3 mRNA (PMID 25905778)
- asiatic acid inhibits the reaction [Streptozocin results in decreased expression of AKT1 protein] (PMID 26286522)
- [cobaltiprotoporphyrin co-treated with Streptozocin] results in increased phosphorylation of AKT1 protein (PMID 16595661)
- cobaltiprotoporphyrin inhibits the reaction [Streptozocin results in decreased phosphorylation of AKT1 protein] (PMID 22675305)
